Metronidazole
Pan troglodytes, Comparative Toxicogenomics Database, MeSH D008795

Interactions in context:
- Metronidazole inhibits the reaction [CYP3A4 protein results in increased oxidation of 7-benzyloxy-4-trifluoromethylcoumarin] (PMID 19299527)
